2-Polyprenyl-6-methoxy-1,4-benzoquinone
KEGG compound C17560

Properties:
  Formula: C12H14O3(C5H8)n

Comment:
  Generic compound in reaction hierarchy
  n=5-9

Cross-references:
  PubChem: 96023905
  ChEBI: 81183
